ATP synthase, H+ transporting, mitochondrial F0 complex, subunit s
KEGG ortholog K07554
Symbol: ATPeF0S, ATP5S

[Genes in model organisms]
- Homo sapiens (human): DMAC2L
- Drosophila melanogaster (fruit fly): CG10731
- Caenorhabditis elegans (nematode): C05C8.1
